Reaction: L-Ornithine <-> D-Ornithine (SABIO-RK)

Thermotoga maritima: ornithine racemase (EC 5.1.1.12), TM_1597 (Q9X1T3). Source: Elucidation of the d-lysine biosynthetic pathway in the hyperthermophile Thermotoga maritima (PMID 30548096).
  - L-Ornithine => D-Ornithine; cofactor Pyridoxal phosphate; rate law Michaelis-Menten; recombinant; 90 °C; kcat/Km(L-Ornithine) 4.78e+05 ± 3e+04 M^-1 s^-1, Keq 1.07, Vmax 0.0131 ± 0.0004 mol s^-1 g^-1, concentration(unknown compound) 0.00067 mg/ml, concentration(Pyridoxal phosphate) 5e-05 M, concentration(L-Ornithine) 0.0004 to 0.004 M, Km(L-Ornithine) 0.00113 ± 0.0001 M, kcat 537 ± 15 s^-1
  - D-Ornithine => L-Ornithine; cofactor Pyridoxal phosphate; rate law Michaelis-Menten; recombinant; 90 °C; kcat/Km(D-Ornithine) 4.46e+05 ± 2.1e+04 M^-1 s^-1, Vmax 0.0109 ± 0.0011 mol s^-1 g^-1, Km(D-Ornithine) 0.00101 ± 0.00016 M, concentration(D-Ornithine) 0.0004 to 0.004 M, concentration(Pyridoxal phosphate) 5e-05 M, kcat 447 ± 47 s^-1, concentration(unknown compound) 0.00067 mg/ml